2-tert-butylhydroquinone
Xenopus laevis, Comparative Toxicogenomics Database, MeSH C018855

Interactions in context:
- 2-tert-butylhydroquinone inhibits the reaction [[6-fluorotestosterone co-treated with Norgestrel] binds to and results in increased activity of AR.L protein] (PMID 33049310)
- 2-tert-butylhydroquinone binds to and results in increased activity of ESR1.L protein (PMID 33049310)
- 2-tert-butylhydroquinone binds to and results in increased activity of ESR2.L protein (PMID 33049310)
